EC 1.3.1.71: DELTA24(241)-sterol reductase (BRENDA)
Reaction: ergosterol + NADP+ = ergosta-5,7,22,24(241)-tetraen-3beta-ol + NADPH + H+
Class: Oxidoreductases > Acting on the CH-CH group of donors > With NAD+ or NADP+ as acceptor
Synonyms: 24-methylene sterol 24(28)-reductase, C-24(28) reductase, C-24(28) sterol reductase, C24(28) reductase, DELTA24(28)-sterol methylreductase, Erg4p, Erg6, S-adenosylmethionine:sterol C-24 methyltransferase, SAM:SMT, SMR, sterol DELTA24(28)-methylene reductase, sterol DELTA24(28)-reductase
KEGG pathways: Biosynthesis of secondary metabolites; Steroid biosynthesis
MetaCyc pathways: 24-epi-campesterol, fucosterol, and clionasterol biosynthesis (diatoms); ergosterol biosynthesis I; phytosterol biosynthesis (plants)

Neal, W.D.; Parks, L.W. Sterol 24(28) methylene reductase in Saccharomyces cerevisiae (1977), J. Bacteriol., 129, 1375-1378.
Organisms: Saccharomyces cerevisiae
Reaction and mechanism: ergosterol + NADP+ = ergosta-5,7,22,24(241)-tetraen-3beta-ol + NADPH + H+ (acts on a range of steroids with a 24(241)-double bond)
Natural substrates and products: ergosta-5,7,22,24(241)-tetraen-3beta-ol + NADPH + H+ -> ergosta-5,7,22-trien-3beta-ol + NADP+ (product: trivial name ergosterol)
Substrates and products: ergosta-5,7,22-trien-3beta-ol + NADP+ -> ergosta-5,7,22,24(241)-tetraen-3beta-ol + NADPH + H+ (trivial name ergosterol)
Cofactors: NADPH
Activators (+): EDTA (5fold increase in enzyme activity)
KM: 0.0108 mM for ergosta-5,7,22,24(241)-tetraen-3beta-ol
pH optimum: 7.5
pH range: 6.5-8.5

Pierce, H.D., Jr.; Pierce, A.M.; Srinivasan, R.; Unrau, A.M.; Oehlschlager, A.C. Azasterol inhibitors in yeast. Inhibition of the 24-methylene sterol DELTA24(28)-reductase and DELTA24-sterol methyltransferase of Saccharomyces cerevisiae by 23-azacholesterol (1978), Biochim. Biophys. Acta, 529, 429-437.
Organisms: Saccharomyces cerevisiae
Natural substrates and products: ergosta-5,7,22,24(241)-tetraen-3beta-ol + NADPH + H+ -> ergosta-5,7,22-trien-3beta-ol + NADP+
Substrates and products: ergosta-5,7,22-trien-3beta-ol + NADP+ -> ergosta-5,7,22,24(241)-tetraen-3beta-ol + NADPH + H+
Inhibitors (-): 23-Azacholesterol (0.001 mM, complete inhibition)

Pierce, A.M.; Unrau, A.M.; Oehlschlager, A.C.; Woods, R.A. Azasterol inhibitors in yeast. Inhibition of the DELTA24-sterol methyltransferase and the 24-methylene sterol DELTA24(28)-reductase in sterol mutants of Saccharomyces cerevisiae (1979), Can. J. Biochem., 57, 201-208.
Organisms: Saccharomyces cerevisiae
Natural substrates and products: ergosta-5,7,22,24(241)-tetraen-3beta-ol + NADPH + H+ -> ergosta-5,7,22-trien-3beta-ol + NADP+
Substrates and products: ergosta-5,7,22-trien-3beta-ol + NADP+ -> ergosta-5,7,22,24(241)-tetraen-3beta-ol + NADPH + H+
Inhibitors (-): 23-Azacholesterol

Zweytick, D.; Hrastnik, C.; Kohlwein, S.D.; Daum, G. Biochemical characterization and subcellular localization of the sterol C-24(28) reductase, Erg4p, from the yeast Saccharomyces cerevisiae (2000), FEBS Lett., 470, 83-87.
Organisms: Saccharomyces cerevisiae
Natural substrates and products: ergosta-5,7,22,24(241)-tetraen-3beta-ol + NADPH + H+ -> ergosta-5,7,22-trien-3beta-ol + NADP+
Substrates and products: ergosta-5,7,22-trien-3beta-ol + NADP+ -> ergosta-5,7,22,24(241)-tetraen-3beta-ol + NADPH + H+
Specific activity: 0.00032 µmol/min/mg (enzyme activity in 40000 x g microsomal fraction, corresponding to endoplasmic reticulum membranes)
Localisation: endoplasmic reticulum
Subunits: x * 56000, deduced from immunoblot
Molecular weight: 56000 Da (x * 56000, deduced from immunoblot)
Cloning: green fluorescence protein fusion protein expressed in Saccharomyces cerevisiae erg4 mutant

Visbal, G.; Alvarez, A.; Moreno, B.; San-Blas, G. S-adenosyl-L-methionine inhibitors DELTA24-sterol methyltransferase and DELTA24(28)-sterol methylreductase as possible agents against Paracoccidioides brasiliensis (2003), Antimicrob. Agents Chemother., 47, 2966-2970.
Organisms: Paracoccidioides brasiliensis
Protein: dimorphic fungus
Natural substrates and products: ergosta-5,7,22,24(28)-tetraen-3beta-ol + NADPH -> ergosterol + NADP+ (step in the biosynthesis of ergosta-5,22-dien-3bta-ol, i.e. brassicasterol, the major sterol compound in Paracoccidioides brasiliensis); sterol composition with or without addition of azasterol analogue inhibitors, overview
Substrates and products: ergosta-5,7,22,24(28)-tetraen-3beta-ol + NADPH -> ergosterol + NADP+
Cofactors: NADPH
Inhibitors (-): 20-piperidin-2-yl-5alpha-pregnan-20(R),3beta-diol (i.e. AZA-1, inhibits the enzyme and the DELTA24-sterol methyltransferase, leads to accumulation of ergosta-5,7,24(28)-trien-3beta-ol in vivo); 22-piperidin-2-yl-5alpha-pregnan-3beta,22(S)-diol (i.e. AZA-2, specific inhibition of the enzyme, leads to accumulatin of ergosta-5,7,22,24(28)-tetraen-3beta-ol in vivo); 22-piperidin-3-yl-5alpha-pregnan-3beta,22(S)-diol (i.e. AZA-3, inhibits the enzyme, major proliferative effect and accumulation of lanosterol in vivo); sterol composition with or without addition of azasterol analogue inhibitors, overview
Source tissue: organism in its pathogenic yeast-like phase
Names used: DELTA24(28)-sterol methylreductase; SMR

Jarman, T.R.; Gunatilaka, A.A.L.; Widdowson, D.A. Biosynthesis of steroids and terpenoids. XI. 24-Methylene sterol 24(28)-reductase of Saccharomyces cerevisiae (1975), Bioorg. Chem., 4, 202-211.
Organisms: Saccharomyces cerevisiae
Natural substrates and products: ergosta-5,7,22,24(28)-tetraen-3beta-ol + NADPH -> ergosterol + NADP+ (terminal step in ergosterol biosynthesis, pathway overview, presursor analysis)
Substrates and products: ergosta-5,7,22,24(28)-tetraen-3beta-ol + NADPH -> ergosterol + NADP+ (preferred substrate); ergosta-7,22,24(28)-trien-3beta-ol, episterol, and fecosterol are poor substrates, 24,25-dihydro-24-methylene lanosterol is no substrate
Cofactors: NADH (about 10fold less active than NADPH); NADPH (preferred cofactor)
Localisation: microsome
pH optimum: 7.5 (assay at)
Temperature optimum: 30 °C (assay at)
Stability: 25% glycerol and cofactor NADPH or NADH at 1.3 mM stabilize the enzyme; anaerobiosis leads to loss of 15% activity after 24 h
Storage: 0°C, after 24 h: completely stable in presence of NADPH or NADH, 42% remaining activity in presence of 10 mM GSH or 2-mercaptoethanol, 33% remaining activity without additives, after 48 h: 93% remianing activity in prsence of 25% glycerol, 37% with 10% glycerol, and 13% remaining activity without additives
Purification: partially
Names used: 24-methylene sterol 24(28)-reductase

Salimova, E.; Boschetti, A.; Eichenberger, W.; Lutova, L. Sterol mutants of Chlamydomonas reinhardtii: characterization of three strains deficient in C24(28) reductase (1999), Plant Physiol. Biochem., 37, 241-249.
Organisms: Chlamydomonas reinhardtii, Chlamydomonas reinhardtii arg7cw15
Natural substrates and products: enzyme-deficient mutants accumulate ergosta-5,7,22,24(24 1)-tetraen-3beta-ol, ergosta-5,7,24(28)-trien-3beta-ol, ergosta-7,24(28)-dien-3beta-ol, stigmasta-5,7,22,24(28)-tetraenol, stigmasta-5,7,24(28)-trienol, stigmasta-8,24(28)-dienol, and stigmasta-7,24(28)-dienol, while ergosterol and 7-dehydroporiferasterol are absent, in contrary to the wild-type strain, overview [Chlamydomonas reinhardtii, Chlamydomonas reinhardtii arg7cw15]
Variants: construction of 3 enzyme-deficient strains resistant to nystatin, analysis of sterol content and spetra in the mutants, overview [Chlamydomonas reinhardtii]
Names used: C24(28) reductase [Chlamydomonas reinhardtii]

He, X.; Guo, X.; Liu, N.; Zhang, B. Ergosterol production from molasses by genetically modified Saccharomyces cerevisiae (2007), Appl. Microbiol. Biotechnol., 75, 55-60.
Organisms: Saccharomyces cerevisiae, Saccharomyces cerevisiae YEH56(pHXA42)
Substrates and products: ergosta-5,7,22,24(241)-tetraen-3beta-ol + NADPH + H+ -> ergosta-5,7,22-trien-3beta-ol + NADP+ [Saccharomyces cerevisiae, Saccharomyces cerevisiae YEH56(pHXA42)]
Cofactors: NADPH [Saccharomyces cerevisiae]
Specific activity: 0.74 µmol/min/mg (recombinant enzyme, at 30°C) [Saccharomyces cerevisiae]
Cloning: combined overexpression with sterol acyltransferase in Saccharomyces cerevisiae strain YEH56(pHXA42) [Saccharomyces cerevisiae]
Names used: C-24(28) reductase [Saccharomyces cerevisiae]; Erg4p [Saccharomyces cerevisiae]

Kaneshiro, E.; Johnston, L.; Nkinin, S.; Romero, B.; Giner, J. Sterols of Saccharomyces cerevisiae erg6 knockout mutant expressing the Pneumocystis carinii S-adenosylmethionine sterol C-24 methyltransferase (SAM SMT) (2015), J. Eukaryot. Microbiol., 62, 298-306 .
Organisms: Pneumocystis carinii, Pneumocystis carinii B80
Protein: T552_03050 (A0A0W4ZCX9) [Pneumocystis carinii, Pneumocystis carinii B80]
Natural substrates and products: ergosta-5,7,22,24(241)-tetraen-3beta-ol + NADPH + H+ -> ergosterol + NADP+ [Pneumocystis carinii, Pneumocystis carinii B80]
Substrates and products: the enzyme transfers either one or two methyl groups to the C-24 position of the sterol side chain producing both C28 and C29 24-alkylsterols in approximately the same proportions whereas most fungal SAM:SMT transfer only one methyl group to the side chain [Pneumocystis carinii, Pneumocystis carinii B80]
Cofactors: NADPH [Pneumocystis carinii]
Variants: analysis of sterol compositions of wild-type Sacchromyces cerevisiae strain BY4742, the erg6 knockout mutant (DELTAerg6), and DELTAerg6 expressing the Pneumocystis carinii or the Saccharomyces cerevisiae erg6 gene by a variety of chromatographic and spectroscopic procedures. The Pneumocystis carinii SAM:SMT in the DELTAerg6 restores its ability to produce the C28 sterol ergosterol as the major sterol, and also results in low levels of C29 sterols, overview. While the Pneumocystis carinii SAM:SMT in the yeast DELTAerg6 cells is able to transfer a second methyl group to the side chain, the action of DELTA24(28)-sterol reductase (coded by the erg4 gene) in the yeast cells prevents the formation and accumulation of as many C29 sterols as that found in Pneumocystis carinii [Pneumocystis carinii]
Cloning: gene erg6, recombinant expression in transgenic Saccharomyces cerevisiae erg6 knockout mutant strain and functional complementation [Pneumocystis carinii]
Names used: Erg6 [Pneumocystis carinii]; S-adenosylmethionine:sterol C-24 methyltransferase [Pneumocystis carinii]; SAM:SMT [Pneumocystis carinii]